Organism: Laccaria bicolor (strain S238N-H82 / ATCC MYA-4686) (Bicoloured deceiver) (Laccaria laccata var. bicolor)

Sub-pathway: protein N(6)-(lipoyl)lysine from octanoyl-[acyl-carrier-protein]
Step 2 of 2: Lipoyl synthase, mitochondrial, gene LACBIDRAFT_181332, UniProt B0CQH8, EC 2.8.1.8
  [[Fe-S] cluster scaffold protein carrying a second [4Fe-4S](2+) cluster] + N(6)-octanoyl-L-lysyl-[protein] + 2 oxidized [2Fe-2S]-[ferredoxin] + 2 S-adenosyl-L-methionine + 4 H(+) = [[Fe-S] cluster scaffold protein] + N(6)-[(R)-dihydrolipoyl]-L-lysyl-[protein] + 4 Fe(3+) + 2 hydrogen sulfide + 2 5'-deoxyadenosine + 2 L-methionine + 2 reduced [2Fe-2S]-[ferredoxin] [RHEA:16585]
  Cofactors: [4Fe-4S] cluster
  Location: Mitochondrion
  Function: Catalyzes the radical-mediated insertion of two sulfur atoms into the C-6 and C-8 positions of the octanoyl moiety bound to the lipoyl domains of lipoate-dependent enzymes, thereby converting the octanoylated domains into lipoylated derivatives.
  Evidence for the pathway: by sequence model

Pathway: protein lipoylation via endogenous pathway (protein modification) in Laccaria bicolor (strain S238N-H82 / ATCC MYA-4686) (Bicoloured deceiver) (Laccaria laccata var. bicolor).
